UMP biosynthesis via de novo pathway in Methanosphaera stadtmanae (strain ATCC 43021 / DSM 3091 / JCM 11832 / MCB-3)

Class: Pyrimidine metabolism

Sub-pathway: (S)-dihydroorotate from bicarbonate
Step 2 of 3: Aspartate carbamoyltransferase catalytic subunit, gene pyrB (Msp_0003), UniProt Q2NIC0, EC 2.1.3.2
  carbamoyl phosphate + L-aspartate = N-carbamoyl-L-aspartate + phosphate + H(+) [RHEA:20013]
  Evidence for the pathway: by sequence model
Step 3 of 3: Dihydroorotase, gene pyrC (Msp_0323), UniProt Q2NHZ6, EC 3.5.2.3
  (S)-dihydroorotate + H2O = N-carbamoyl-L-aspartate + H(+) [RHEA:24296]
  Cofactors: Zn(2+)
  Evidence for the pathway: by sequence model

Sub-pathway: UMP from orotate
Step 1 of 2: Orotate phosphoribosyltransferase, gene pyrE (Msp_1036), UniProt Q2NFI3, EC 2.4.2.10
  orotidine 5'-phosphate + diphosphate = orotate + 5-phospho-alpha-D-ribose 1-diphosphate [RHEA:10380]
  Cofactors: Mg(2+)
  Evidence for the pathway: by sequence model
Step 2 of 2: Orotidine 5'-phosphate decarboxylase, gene pyrF (Msp_0397), UniProt Q2NHA5, EC 4.1.1.23
  orotidine 5'-phosphate + H(+) = UMP + CO2 [RHEA:11596]
  Evidence for the pathway: by sequence model
